Organism: Homo sapiens
Modification: acetylation

Substrates and sites (the sources may list a subunit or partner of the modifying enzyme):
- H4C14: Lys17 [SIGNOR; PMID 16227571]

Enzyme: MSL1
Protein name: Male-specific lethal 1 homolog